Nnt (MGI:MGI:109279)
GO-CAM causal activity model. Organism: Mus musculus.

Other statements:
- Nnt (located in mitochondrial inner membrane) [high throughput direct assay: PMID 12865426]
- Nnt (located in mitochondrion (part of brain)) [high throughput direct assay: PMID 14651853]
- Nnt (located in mitochondrion (part of heart)) [high throughput direct assay: PMID 14651853]
- Nnt (located in mitochondrion (part of liver)) [high throughput direct assay: PMID 14651853]
- Nnt (located in mitochondrion (part of metanephros)) [high throughput direct assay: PMID 14651853]
- Nnt (located in mitochondrion) [high throughput direct assay: PMID 18614015]